5-dihydrocortisone
Homo sapiens, Comparative Toxicogenomics Database, MeSH C045993

Interactions in context:
- AKR1C4 protein results in increased reduction of 5-dihydrocortisone (PMID 8543560)
